MNXR166459: (E)-4-hydroxy-3-methylbut-2-enyl-diphosphate synthase (ferredoxin)

Reaction: 2 oxidized [2Fe-2S]-[ferredoxin] (MNXM1089881) + (2E)-4-hydroxy-3-methylbut-2-enyl diphosphate (MNXM1370498) + H2O (WATER) = 2 reduced [2Fe-2S]-[ferredoxin] (MNXM1089882) + 2-C-methyl-D-erythritol 2,4-cyclic diphosphate (MNXM1168)
Not balanced or not checked.
Compounds:
- oxidized [2Fe-2S]-[ferredoxin] (MNXM1089881; rheaG:10000)
- (2E)-4-hydroxy-3-methylbut-2-enyl diphosphate (MNXM1370498; chebi:128753), C5H9O8P2, charge -3, SMILES C/C(=C\COP(=O)([O-])OP(=O)([O-])[O-])CO
- H2O (WATER; mnx:WATER), H2O, charge 0, SMILES [H]O[H]
- reduced [2Fe-2S]-[ferredoxin] (MNXM1089882; rheaG:10001)
- 2-C-methyl-D-erythritol 2,4-cyclic diphosphate (MNXM1168; chebi:58483), C5H10O9P2, charge -2, SMILES C[C@@]1(CO)OP(=O)([O-])OP(=O)([O-])OC[C@H]1O
EC numbers: 1.17.7.1 ((E)-4-hydroxy-3-methylbut-2-enyl-diphosphate synthase (ferredoxin))

The same reaction in each source database:
- Rhea 26119: (2E)-4-hydroxy-3-methylbut-2-enyl diphosphate + 2 oxidized [2Fe-2S]-[ferredoxin] + H2O = 2-C-methyl-D-erythritol 2,4-cyclic diphosphate + 2 reduced [2Fe-2S]-[ferredoxin] + H(+)
